Relations of Homo sapiens N-methylputrescinium(2+) in Recon X, through Pathway Commons
The pairs below are inferred automatically from reactions and complexes. Any citations are for those, not for the pair itself.

N-methylputrescinium(2+) is used to produce 1-methylpyrrolinium [PMID 2051998, 3111885]; ammonium [PMID 2051998, 3111885]; hydrogen peroxide [PMID 2051998, 3111885].